Islam2010_Dehalococcoides_Metabolism (BioModels MODEL1011080003): Carbohydrate Metabolism
Organism: Dehalococcoides
8 reactions and 12 genes.

reaction | equation | compartment | EC | gene rule | PMID
ABTA: 4 aminobutyrate transaminase | 4 Aminobutanoate + 2 Oxoglutarate → L Glutamate + Succinic semialdehyde | cytosol | 2.6.1.19 | 333 | -
ACS: acetyl CoA synthetase | Acetate + ATP + CoA → Acetyl CoA + AMP + Diphosphate | cytosol | 6.2.1.1 | 323 | -
GALU: UTP glucose 1 phosphate uridylyltransferase | D Glucose 1 phosphate + H + UTP ⇌ Diphosphate + UDPglucose | cytosol | 2.7.7.9 | 121 or 122 | -
UDPG4E: UDPglucose 4 epimerase | UDPglucose ⇌ UDPgalactose | cytosol | 5.1.3.2 | 476 or 346 or 475 or 477 | -
PFLi: pyruvate formate lyase | CoA + Pyruvate → Acetyl CoA + Formate | cytosol | - | 422 | -
PPCOAC: Propionyl CoA carboxylase | ATP + Bicarbonate + Propanoyl CoA → ADP + H + S Methylmalonyl CoA + Phosphate | cytosol | 6.4.1.3 | 92 | -
TGBPA: Tagatose bisphosphate aldolase | D Tagatose 1 6 biphosphate ⇌ Dihydroxyacetone phosphate + Glyceraldehyde 3 phosphate | cytosol | 4.1.2.40 | 354 | -
XYLI2i: xylose isomerase | D Fructose → D Glucose | cytosol | 5.3.1.5 | 299 | -

Genes: 333, 323, 121, 122, 422, 92, 354, 476, 346, 475, 477, 299